# SLIRP
Organism: Homo sapiens
Identifier: Q9GZT3
Protein name: SRA stem-loop-interacting RNA-binding protein, mitochondrial

Regulation collected from pathway and interaction resources:
- SRA acts on SLIRP [lncrnadb; PMID 17710122]
- Binding partners, no direction known: LRPPRC [HINT, IntAct; PMID 22045337, 26496610, 33961781]; NDUFAB1 [HINT, HuRI, IntAct; PMID 28892042, 32296183]; WTAP [HINT, HuRI, IntAct; PMID 29507755, 32296183]

Intercellular roles and location: intracellular